IFRD1 (interferon related developmental regulator 1)
Homo sapiens, CollecTRI2

Regulator class: candidate transcription cofactor
Content: signed links from curated resources and from text mining of abstracts (ExTRI2); counts in brackets are statements of an increase or a decrease

Activated targets (5):
- LAMA2 (laminin subunit alpha 2): ExTRI2; PMID 15060170
- MEF2C (myocyte enhancer factor 2C): ExTRI2 (2 up, 0 down); PMID 21127072, 15743821
- MYOD1 (myogenic differentiation 1): ExTRI2 (3 up, 1 down); PMID 27782840, 15060170, 21127072
- MYOG (myogenin): ExTRI2 (3 up, 0 down); PMID 15060170, 7756174
- RELA (RELA proto-oncogene, NF-kB subunit): ExTRI2; PMID 19242412

Repressed targets (15):
- LEF1 (lymphoid enhancer binding factor 1): ExTRI2; PMID 16204248
- CRABP2 (cellular retinoic acid binding protein 2): ExTRI2; PMID 18052984
- SGK1 (serum/glucocorticoid regulated kinase 1): ExTRI2 (0 up, 2 down); PMID 27050729
- TCF4 (transcription factor 4): ExTRI2 (0 up, 2 down); PMID 16204248
- PPARGC1A (PPARG coactivator 1 alpha): ExTRI2 (0 up, 2 down); PMID 28107769
- RUNX2 (RUNX family transcription factor 2): ExTRI2 (0 up, 2 down); PMID 30606922, 26391411
- SPP1 (secreted phosphoprotein 1): ExTRI2 (0 up, 4 down); PMID 16204248
- TNFRSF11B (TNF receptor superfamily member 11b): ExTRI2 (0 up, 3 down); PMID 30606922, 26391411
- CTNNB1 (catenin beta 1): ExTRI2 (0 up, 2 down); PMID 16204248
- TP53 (tumor protein p53): ExTRI2 (0 up, 2 down); PMID 32768422, 33280496
- IL6 (interleukin 6): ExTRI2; PMID 25059825
- CEBPA (CCAAT enhancer binding protein alpha): ExTRI2; PMID 15095974
- STAT1 (signal transducer and activator of transcription 1): ExTRI2; PMID 31352002
- SP7 (Sp7 transcription factor): ExTRI2 (0 up, 2 down); PMID 26391411, 30606922
- SLC6A20 (solute carrier family 6 member 20): ExTRI2; PMID 27050729

Targets with no sign in the literature, given a negative sign by the database's default rules (2):
- DLK1 (delta like non-canonical Notch ligand 1): ExTRI2; PMID 37603466
- CLNS1AP1 (chloride nucleotide-sensitive channel 1A pseudogene 1): ExTRI2; PMID 27782840
